Pathway figure: PR pathways in eukaryotes
Paper: Conserved and plant-unique strategies for overcoming endoplasmic reticulum stress. Cristina Ruberti, et al. Front Plant Sci. 2014;5:69. PMC3935401, F2

Caption: PR pathways in eukaryotes. Accumulation of unfolded proteins inside the ER lumen triggers to UPR that, during the first layer of response, leads the cell to adaptation. IRE1 is the only identified ER stress sensor in yeast and it is widely conserved in metazoan and plants. Moreover, additional ER stress sensors so far identified are bZIP28 and AGB1 in plants, and ATF6 and PERK1 in metazoan. Activation of PERK leads to phosphorylation of two proteins: Nrf2 that activates the transcription of genes involved in redox homeostasis; and eIF2α that decreases the overload of newly synthetized proteins into the ER and increases the specific translation of the transcription factor ATF4. Subsequently, ATF4 induces the expression of genes involved in amino acid metabolism, anti-oxidative stress response, folding, quality control and autophagy. The activation of IRE1 leads (1) to the selective degradation of mRNAs (RIDD) encoding ER-translocating proteins, decreasing the protein loading into the ER, and (2) to the translation of the bZIP transcription factors Xbp1/bZIP60/Hac1 mRNA in metazoan, plants and yeast, respectively, that upregulate the UPR target genes mainly involved in folding, quality control and autophagy. ATF6 in metazoans and bZIP28 in Arabidopsis are translocated into the Golgi apparatus and cleaved by Site1 and Site2 proteases, releasing the ATF6/bZIP28 transcription factors domain, which then translocates to the nucleus where it increases the expression of genes involved in folding, quality control and autophagy. Upon excessive and prolonged ER stress, all the UPR pathways lead to cell death in yeast, metazoan, and plants. In plants, the cell death executioners are still largely unknown, while in metazoan they have been partially defined. In detail, IRE1 regulates the cell death through the mRNA decay of UPR target genes and of anti-apoptotic protein (anti-Casp2). In addition, IRE1 interacting with TRAF2 triggers the ASK1/JNK pathway promoting apoptosis. Moreover, PERK/eIF2α/ATF4, IRE1, and ATF6 induce the expression of the transcription factor CHOP, involved in the induction of apoptosis. Blue, eukaryotes; black, metazoan; green, plants; pink, yeast. Figure adapted from .
